Curated chemical-gene interactions, Comparative Toxicogenomics Database
Organism: organism not stated

Effects on cell and tissue processes:
- the compound inhibits the reaction [AGT protein alternative form results in decreased glomerular filtration], in Kidney Glomerulus (PMID 3158602)
- the compound inhibits the reaction [AGT protein alternative form results in increased regulation of blood pressure], in Blood Vessels (PMID 3158602)
- the compound results in decreased regulation of blood pressure, in Cardiovascular System (PMID 1827026)
- the compound inhibits the reaction [AGT protein alternative form results in decreased renal sodium excretion], in Urine (PMID 3158602)
- the compound inhibits the reaction [Cocaine results in increased vasoconstriction], in Arterioles (PMID 1646895)

Compound: Nitrendipine (MeSH D009568)
